Pathway figure: MTOR signal pathway
Paper: Targeting the mTOR-Autophagy Axis: Unveiling Therapeutic Potentials in Osteoporosis. Rongjin Chen, et al. Biomolecules. 2024 Nov;14(11). PMC11591800, F2
Automatic matches of the figure's words to Homo sapiens gene names (unchecked): PDK1, IRS1, TBC1D7, BNIP3, RHEB, DEPTOR, ARF1

Caption: Overview of MTOR signal pathway. mTOR, Mammalian target of rapamycin; mTORC1,Complex 1 of mTOR; mTORC2, Complex 2 of mTOR; Raptor, mTOR-associated regulatory protein; Deptor, mTOR-interacting protein with DEP domain; PRAS40, 40 kDa substrate for AKT rich in proline; mLST8, Sec-13 protein 8 with mammalian lethal function; Rictor, Companion of mTOR insensitive to rapamycin; mSIN1, Protein interacting with stress-activated MAP kinase in mammals; Protor, Protein observed alongside Rictor;Tel2, Maintenance protein 2 for telomeres; Tti1,Protein interacting with Tel2; PI3K, Phosphatidylinositol-3-kinase enzyme; PIP3, Phosphatidylinositol-3,4,5-triphosphate; PDK1, Kinase 1 dependent on phosphoinositides; AKT, Protein kinase B; MEK, Protein kinase activated by mitogens; ERK, Kinase regulated by extracellular signals; TSC, Sclerosis tuberous complex; GAP, Protein that activates GTPase; Arf1, ADP-ribosylation factor 1; AMPK, Kinase activated by adenosine 5’-monophosphate; HIF-1, Hypoxia-inducible factor 1; S6K1, Kinase 1 of ribosomal S6; PKA, Protein kinase activated by cAMP. Created by Figdraw.com (https://www.figdraw.com)
